A compound

Properties:
Formula: C31H46O2
Exact mass: 450.3498
Mol weight: 450.69

Reactions:
this compound + Reduced acceptor + Oxygen <=> Vitamin K1 epoxide + Acceptor + H2O (R03510, EC 1.14.99.20)
this compound + Oxidized dithiothreitol + H2O <=> Vitamin K1 epoxide + Dithiothreitol (R03511, EC 1.17.4.4)
this compound + NADH + H+ <=> Phylloquinol + NAD+ (R03816, EC 1.6.5.2)
this compound + [Reduced NADPH---hemoprotein reductase] + Oxygen <=> omega-Hydroxyphylloquinone + [Oxidized NADPH---hemoprotein reductase] + H2O (R10728, EC 1.14.14.78, 1.14.13.194)

Pathways:
Ubiquinone and other terpenoid-quinone biosynthesis (map00130)
Metabolic pathways (map01100)
Biosynthesis of secondary metabolites (map01110)
Biosynthesis of cofactors (map01240)
Vitamin digestion and absorption (map04977)

Classification:
Compounds with biological roles > Vitamins and cofactors > Vitamins > Fat-soluble vitamins
Lipids > PR  Prenol lipids > PR02 Quinones and hydroquinones > PR0203 Vitamin K
Risk category of Japanese OTC drugs > Second-class OTC drugs > Inorganic and organic chemicals > this compound

Name of this compound: Phylloquinone
KEGG compound C02059
Also called: Vitamin K1; Phytonadione; 2-Methyl-3-phytyl-1,4-naphthoquinone

Comment:
Same as: D00148

Cross-references:
CAS: 84-80-0
PubChem: 5148
ChEBI: 18067
LIPIDMAPS: LMPR02030028
KNApSAcK: C00002868
J-GLOBAL: J3.883K
